1-Methyl-4-phenylpyridinium (part 4 of 10)
Homo sapiens, Comparative Toxicogenomics Database, MeSH D015655

- Fulvestrant inhibits the reaction [luteolin-7-glucoside inhibits the reaction [1-Methyl-4-phenylpyridinium results in decreased phosphorylation of MAPK1 protein]] (PMID 31381935)
- luteolin-7-glucoside inhibits the reaction [1-Methyl-4-phenylpyridinium results in decreased phosphorylation of MAPK1 protein] (PMID 31381935)
- 1,3-bis(4-hydroxyphenyl)-4-methyl-5-(4-(2-piperidinylethoxy)phenol)-1H-pyrazole inhibits the reaction [luteolin-7-glucoside inhibits the reaction [1-Methyl-4-phenylpyridinium results in decreased phosphorylation of MAPK3 protein]] (PMID 31381935)
- 2-(2-amino-3-methoxyphenyl)-4H-1-benzopyran-4-one inhibits the reaction [1-Methyl-4-phenylpyridinium results in increased phosphorylation of MAPK3 protein] (PMID 26364587)
- 2-(4-morpholinyl)-8-phenyl-4H-1-benzopyran-4-one inhibits the reaction [amentoflavone inhibits the reaction [1-Methyl-4-phenylpyridinium results in decreased phosphorylation of MAPK3 protein]] (PMID 28185818)
- 4-(2-phenyl-5,7-bis(trifluoromethyl)pyrazolo(1,5-a)pyrimidin-3-yl)phenol inhibits the reaction [luteolin-7-glucoside inhibits the reaction [1-Methyl-4-phenylpyridinium results in decreased phosphorylation of MAPK3 protein]] (PMID 31381935)
- amentoflavone inhibits the reaction [1-Methyl-4-phenylpyridinium results in decreased phosphorylation of MAPK3 protein] (PMID 28185818)
- Fulvestrant inhibits the reaction [luteolin-7-glucoside inhibits the reaction [1-Methyl-4-phenylpyridinium results in decreased phosphorylation of MAPK3 protein]] (PMID 31381935)
- luteolin-7-glucoside inhibits the reaction [1-Methyl-4-phenylpyridinium results in decreased phosphorylation of MAPK3 protein] (PMID 31381935)
- RNF7 protein inhibits the reaction [1-Methyl-4-phenylpyridinium results in increased activity of MAPK8 protein] (PMID 17240529)
- 8-phenyl-6a,7,8,9,9a,10-hexahydro-6H-isoindolo(5,6-g)quinoxaline-7,9-dione inhibits the reaction [1-Methyl-4-phenylpyridinium results in increased phosphorylation of MAPK9 protein] (PMID 20946892)
- SRSF2 promotes the reaction [1-Methyl-4-phenylpyridinium results in increased splicing of MAPT mRNA] (PMID 25402454)
- MIR29A inhibits the reaction [1-Methyl-4-phenylpyridinium results in increased expression of MAVS protein] (PMID 36174668)
- MIR1277 inhibits the reaction [1-Methyl-4-phenylpyridinium results in decreased expression of SOD1 protein] (PMID 33069733)
- MIR1277 inhibits the reaction [1-Methyl-4-phenylpyridinium results in increased secretion of TNF protein] (PMID 33069733)
- MIR1277 promotes the reaction [NEAT1 protein promotes the reaction [1-Methyl-4-phenylpyridinium results in decreased expression of MIR1277 protein]] (PMID 33069733)
- MIR1277 promotes the reaction [NEAT1 protein promotes the reaction [1-Methyl-4-phenylpyridinium results in decreased expression of SOD1 protein]] (PMID 33069733)
- MIR1277 promotes the reaction [NEAT1 protein promotes the reaction [1-Methyl-4-phenylpyridinium results in increased secretion of TNF protein]] (PMID 33069733)
- NEAT1 protein promotes the reaction [1-Methyl-4-phenylpyridinium results in decreased expression of MIR1277 protein] (PMID 33069733)
- MIR134 affects the reaction [1-Methyl-4-phenylpyridinium results in decreased expression of PCNA protein] (PMID 34773593)
- MIR134 affects the reaction [1-Methyl-4-phenylpyridinium results in increased secretion of TNF protein] (PMID 34773593)
- PIK3R3 protein affects the reaction [MIR134 affects the reaction [1-Methyl-4-phenylpyridinium results in decreased expression of PCNA protein]] (PMID 34773593)
- PIK3R3 protein affects the reaction [MIR134 affects the reaction [1-Methyl-4-phenylpyridinium results in increased secretion of TNF protein]] (PMID 34773593)
- MIR135B mRNA inhibits the reaction [1-Methyl-4-phenylpyridinium results in increased secretion of TNF protein] (PMID 28484287)
- Nitroprusside inhibits the reaction [MIR135B mRNA inhibits the reaction [1-Methyl-4-phenylpyridinium results in increased secretion of TNF protein]] (PMID 28484287)
- Berberine inhibits the reaction [1-Methyl-4-phenylpyridinium results in decreased expression of MIR142 mRNA] (PMID 34427876)
- MIR142 affects the reaction [Berberine inhibits the reaction [1-Methyl-4-phenylpyridinium results in increased expression of TNF protein]] (PMID 34427876)
- MIR212 mRNA affects the reaction [1-Methyl-4-phenylpyridinium affects the expression of NOTCH1 protein] (PMID 29611404)
- MIR212 mRNA inhibits the reaction [1-Methyl-4-phenylpyridinium results in increased secretion of TNF protein] (PMID 29611404)
- MIR214 inhibits the reaction [1-Methyl-4-phenylpyridinium results in increased secretion of TNF protein] (PMID 35481549)
- MIR29A inhibits the reaction [1-Methyl-4-phenylpyridinium results in decreased expression of NDUFS1 protein] (PMID 36174668)
- MIR29A inhibits the reaction [1-Methyl-4-phenylpyridinium results in decreased expression of SOD2 protein] (PMID 36174668)
- MIR29A inhibits the reaction [1-Methyl-4-phenylpyridinium results in increased cleavage of PARP1 protein] (PMID 36174668)
- MIR29A inhibits the reaction [1-Methyl-4-phenylpyridinium results in increased phosphorylation of RELA protein] (PMID 36174668)
- MIR326 affects the reaction [1-Methyl-4-phenylpyridinium results in increased expression of NLRP3 protein] (PMID 32968928)
- MIR326 affects the reaction [1-Methyl-4-phenylpyridinium results in increased expression of PYCARD protein] (PMID 32968928)
- MIR671 affects the reaction [UCA1 affects the reaction [1-Methyl-4-phenylpyridinium results in increased secretion of TNF protein]] (PMID 36515797)
- MIR671 mRNA inhibits the reaction [1-Methyl-4-phenylpyridinium results in increased secretion of TNF protein] (PMID 36515797)
- UCA1 affects the reaction [1-Methyl-4-phenylpyridinium results in decreased expression of MIR671 mRNA] (PMID 36515797)
- MIR6862-1 mRNA promotes the reaction [1-Methyl-4-phenylpyridinium results in decreased expression of SPHK1 mRNA] (PMID 33414358)
- MIR6862-1 mRNA promotes the reaction [1-Methyl-4-phenylpyridinium results in decreased expression of SPHK1 protein] (PMID 33414358)
- U 0126 affects the reaction [1-Methyl-4-phenylpyridinium affects the expression of MNAT1 mRNA] (PMID 12710931)
- Ammonium Chloride inhibits the reaction [1-Methyl-4-phenylpyridinium results in decreased expression of MTERF3 protein] (PMID 35904214)
- Chloroquine inhibits the reaction [1-Methyl-4-phenylpyridinium results in decreased expression of MTERF3 protein] (PMID 35904214)
- MTERF3 protein promotes the reaction [1-Methyl-4-phenylpyridinium results in decreased expression of SDHB protein] (PMID 35904214)
- MTERF3 protein promotes the reaction [1-Methyl-4-phenylpyridinium results in decreased expression of UQCRC2 protein] (PMID 35904214)
- MTERF4 protein inhibits the reaction [1-Methyl-4-phenylpyridinium results in decreased expression of ND4L mRNA] (PMID 26102036)
- MTERF4 protein inhibits the reaction [1-Methyl-4-phenylpyridinium results in decreased expression of ND6 mRNA] (PMID 26102036)
- MTERF4 protein inhibits the reaction [1-Methyl-4-phenylpyridinium results in decreased expression of NDUFB8 protein] (PMID 26102036)
- MTERF4 protein inhibits the reaction [1-Methyl-4-phenylpyridinium results in increased cleavage of PARP1 protein] (PMID 26102036)
- SOS1-IT1 affects the reaction [1-Methyl-4-phenylpyridinium results in decreased phosphorylation of MTOR protein] (PMID 35279586)
- [MYC protein results in increased expression of SLC22A1 protein] which results in increased import of 1-Methyl-4-phenylpyridinium (PMID 19239227)
- genkwanin inhibits the reaction [1-Methyl-4-phenylpyridinium results in increased expression of MYD88 protein] (PMID 34481870)
- TLR4 protein inhibits the reaction [genkwanin inhibits the reaction [1-Methyl-4-phenylpyridinium results in increased expression of MYD88 protein]] (PMID 34481870)
- 2-(4-morpholinyl)-8-phenyl-4H-1-benzopyran-4-one affects the reaction [1-Methyl-4-phenylpyridinium affects the expression of NAPA mRNA] (PMID 12710931)
- 1-Methyl-4-phenylpyridinium inhibits the reaction [1',2'-dihydrorotenone binds to ND1 protein] (PMID 9452319)
- NEAT1 affects the reaction [1-Methyl-4-phenylpyridinium results in increased expression of SP1 mRNA] (PMID 34508910)
- NEAT1 affects the reaction [1-Methyl-4-phenylpyridinium results in increased expression of SP1 protein] (PMID 34508910)
- NEAT1 affects the reaction [1-Methyl-4-phenylpyridinium results in increased expression of TNF protein] (PMID 34508910)
- NEAT1 mRNA affects the reaction [1-Methyl-4-phenylpyridinium results in increased expression of and results in increased phosphorylation of SNCA protein] (PMID 29575151)
- NEAT1 mRNA promotes the reaction [1-Methyl-4-phenylpyridinium results in increased expression of and results in increased secretion of TNF protein] (PMID 31228597)
- NEAT1 mRNA promotes the reaction [1-Methyl-4-phenylpyridinium results in increased expression of TNF mRNA] (PMID 31228597)
- NEAT1 protein promotes the reaction [1-Methyl-4-phenylpyridinium results in decreased expression of SOD1 protein] (PMID 33069733)
- NEAT1 protein promotes the reaction [1-Methyl-4-phenylpyridinium results in increased expression of RIPK1 protein] (PMID 33069733)
- NEAT1 protein promotes the reaction [1-Methyl-4-phenylpyridinium results in increased expression of RIPK3 protein] (PMID 33069733)
- NEAT1 protein promotes the reaction [1-Methyl-4-phenylpyridinium results in increased secretion of TNF protein] (PMID 33069733)
- NFE2L2 protein promotes the reaction [Pioglitazone inhibits the reaction [1-Methyl-4-phenylpyridinium results in decreased expression of NQO1 mRNA]] (PMID 30965670)
- NFE2L2 protein promotes the reaction [Pioglitazone inhibits the reaction [1-Methyl-4-phenylpyridinium results in decreased expression of NQO1 protein]] (PMID 30965670)
- NFE2L2 protein promotes the reaction [tideglusib inhibits the reaction [1-Methyl-4-phenylpyridinium results in decreased expression of NQO1 mRNA]] (PMID 30965670)
- NFE2L2 protein promotes the reaction [tideglusib inhibits the reaction [1-Methyl-4-phenylpyridinium results in decreased expression of NQO1 protein]] (PMID 30965670)
- Pioglitazone inhibits the reaction [1-Methyl-4-phenylpyridinium results in increased expression of NFE2L2 mRNA] (PMID 30965670)
- Pioglitazone promotes the reaction [1-Methyl-4-phenylpyridinium results in increased expression of NFE2L2 mRNA] (PMID 30965670)
- tideglusib inhibits the reaction [1-Methyl-4-phenylpyridinium results in increased expression of NFE2L2 mRNA] (PMID 30965670)
- tideglusib promotes the reaction [1-Methyl-4-phenylpyridinium results in increased expression of NFE2L2 mRNA] (PMID 30965670)
- Berberine inhibits the reaction [1-Methyl-4-phenylpyridinium results in increased phosphorylation of NFKBIA protein] (PMID 34427876)
- genkwanin inhibits the reaction [1-Methyl-4-phenylpyridinium results in increased expression of NLRP3 protein] (PMID 34481870)
- TLR4 protein inhibits the reaction [genkwanin inhibits the reaction [1-Methyl-4-phenylpyridinium results in increased expression of NLRP3 protein]] (PMID 34481870)
- Pioglitazone inhibits the reaction [1-Methyl-4-phenylpyridinium results in decreased expression of NQO1 mRNA] (PMID 30965670)
- Pioglitazone inhibits the reaction [1-Methyl-4-phenylpyridinium results in decreased expression of NQO1 protein] (PMID 30965670)
- Pioglitazone inhibits the reaction [1-Methyl-4-phenylpyridinium results in increased expression of NQO1 mRNA] (PMID 30965670)
- tideglusib inhibits the reaction [1-Methyl-4-phenylpyridinium results in decreased expression of NQO1 mRNA] (PMID 30965670)
- tideglusib inhibits the reaction [1-Methyl-4-phenylpyridinium results in decreased expression of NQO1 protein] (PMID 30965670)
- tideglusib inhibits the reaction [1-Methyl-4-phenylpyridinium results in increased expression of NQO1 mRNA] (PMID 30965670)
- 2-(4-morpholinyl)-8-phenyl-4H-1-benzopyran-4-one affects the reaction [1-Methyl-4-phenylpyridinium affects the expression of NR4A3 mRNA] (PMID 12710931)
- PPARGC1A protein inhibits the reaction [1-Methyl-4-phenylpyridinium results in decreased expression of NRF1 mRNA] (PMID 26141122)
- PPARGC1A protein inhibits the reaction [1-Methyl-4-phenylpyridinium results in decreased expression of NRF1 protein] (PMID 26141122)
- Niacinamide inhibits the reaction [1-Methyl-4-phenylpyridinium results in decreased activity of OGDH protein] (PMID 18381761)
- garcinol inhibits the reaction [1-Methyl-4-phenylpyridinium results in decreased expression of PARK7 protein] (PMID 36629037)
- 8-phenyl-6a,7,8,9,9a,10-hexahydro-6H-isoindolo(5,6-g)quinoxaline-7,9-dione inhibits the reaction [1-Methyl-4-phenylpyridinium results in increased cleavage of PARP1 protein] (PMID 20946892)
- AKT activator SC79 inhibits the reaction [1-Methyl-4-phenylpyridinium results in increased expression of PARP1 protein modified form] (PMID 31342299)
- atractylenolide I inhibits the reaction [1-Methyl-4-phenylpyridinium results in increased expression of PARP1 protein modified form] (PMID 28481321)
- geranylgeranylacetone inhibits the reaction [1-Methyl-4-phenylpyridinium results in increased cleavage of PARP1 protein] (PMID 34732784)
- schisanhenol inhibits the reaction [1-Methyl-4-phenylpyridinium results in increased cleavage of PARP1 protein] (PMID 34732784)
- U 0126 affects the reaction [1-Methyl-4-phenylpyridinium affects the expression of PCYT1A mRNA] (PMID 12710931)
- U 0126 affects the reaction [1-Methyl-4-phenylpyridinium affects the expression of PDCD2 mRNA] (PMID 12710931)
- U 0126 affects the reaction [1-Methyl-4-phenylpyridinium affects the expression of PIN1 mRNA] (PMID 12710931)
- PINK1 gene mutant form results in increased susceptibility to 1-Methyl-4-phenylpyridinium (PMID 20547144)
- PINK1 protein affects the susceptibility to 1-Methyl-4-phenylpyridinium (PMID 16226715)
- U 0126 affects the reaction [1-Methyl-4-phenylpyridinium affects the expression of PLA2G1B mRNA] (PMID 12710931)
- [1-Methyl-4-phenylpyridinium co-treated with PPARGC1A protein] results in increased expression of PPARG mRNA (PMID 26141122)
- Pioglitazone inhibits the reaction [1-Methyl-4-phenylpyridinium results in decreased expression of PPARG protein] (PMID 30965670)
- PPARGC1A protein inhibits the reaction [1-Methyl-4-phenylpyridinium results in decreased expression of PPARG protein] (PMID 26141122)
- tideglusib inhibits the reaction [1-Methyl-4-phenylpyridinium results in decreased expression of PPARG protein] (PMID 30965670)
- 1-Methyl-4-phenylpyridinium results in decreased expression of and affects the localization of PPARGC1A protein (PMID 26141122)
- Dronabinol inhibits the reaction [1-Methyl-4-phenylpyridinium results in decreased expression of PPARGC1A protein] (PMID 27366949)
- Pioglitazone inhibits the reaction [1-Methyl-4-phenylpyridinium results in decreased expression of PPARGC1A protein] (PMID 27366949)
- T 0070907 inhibits the reaction [Dronabinol inhibits the reaction [1-Methyl-4-phenylpyridinium results in decreased expression of PPARGC1A protein]] (PMID 27366949)
- 2-(4-morpholinyl)-8-phenyl-4H-1-benzopyran-4-one affects the reaction [1-Methyl-4-phenylpyridinium affects the expression of PPIF mRNA] (PMID 12710931)
- U 0126 affects the reaction [1-Methyl-4-phenylpyridinium affects the expression of PPP1CC mRNA] (PMID 12710931)
- U 0126 affects the reaction [1-Methyl-4-phenylpyridinium affects the expression of PPP2R2A mRNA] (PMID 12710931)
- 2-(4-morpholinyl)-8-phenyl-4H-1-benzopyran-4-one affects the reaction [1-Methyl-4-phenylpyridinium affects the expression of PPP2R2B mRNA] (PMID 12710931)
- PRDX3 protein affects the susceptibility to 1-Methyl-4-phenylpyridinium (PMID 18262354)
- PRDX5 protein affects the susceptibility to 1-Methyl-4-phenylpyridinium (PMID 18262354)
- Tretinoin affects the reaction [1-Methyl-4-phenylpyridinium affects the expression of PRKN protein alternative form] (PMID 28688199)
- SOS1-IT1 affects the reaction [1-Methyl-4-phenylpyridinium results in increased expression of PTEN protein] (PMID 35279586)
- genkwanin inhibits the reaction [1-Methyl-4-phenylpyridinium results in increased expression of PTGS2 protein] (PMID 34481870)
- TLR4 protein inhibits the reaction [genkwanin inhibits the reaction [1-Methyl-4-phenylpyridinium results in increased expression of PTGS2 protein]] (PMID 34481870)
- 2-(4-morpholinyl)-8-phenyl-4H-1-benzopyran-4-one affects the reaction [1-Methyl-4-phenylpyridinium affects the expression of PTPN1 mRNA] (PMID 12710931)
- U 0126 affects the reaction [1-Methyl-4-phenylpyridinium affects the expression of PTPN21 mRNA] (PMID 12710931)
- U 0126 affects the reaction [1-Methyl-4-phenylpyridinium affects the expression of PTPN9 mRNA] (PMID 12710931)
- 2-(4-morpholinyl)-8-phenyl-4H-1-benzopyran-4-one affects the reaction [1-Methyl-4-phenylpyridinium affects the expression of RAB32 mRNA] (PMID 12710931)
- U 0126 affects the reaction [1-Methyl-4-phenylpyridinium affects the expression of RACK1 mRNA] (PMID 12710931)
- U 0126 affects the reaction [1-Methyl-4-phenylpyridinium affects the expression of RAF1 mRNA] (PMID 12710931)
- U 0126 affects the reaction [1-Methyl-4-phenylpyridinium affects the expression of RBBP5 mRNA] (PMID 12710931)
- U 0126 affects the reaction [1-Methyl-4-phenylpyridinium affects the expression of RBBP6 mRNA] (PMID 12710931)
- 1-Methyl-4-phenylpyridinium affects the localization of and results in decreased activity of RELA protein (PMID 25232110)
- 1-methylpropyl-2-imidazolyl disulfide inhibits the reaction [schisanhenol inhibits the reaction [1-Methyl-4-phenylpyridinium results in increased expression of RELA protein]] (PMID 34732784)
- Berberine inhibits the reaction [1-Methyl-4-phenylpyridinium results in increased phosphorylation of RELA protein] (PMID 34427876)
- geranylgeranylacetone inhibits the reaction [1-Methyl-4-phenylpyridinium results in increased expression of RELA protein] (PMID 34732784)
- schisanhenol inhibits the reaction [1-Methyl-4-phenylpyridinium results in increased expression of RELA protein] (PMID 34732784)
- trichostatin A inhibits the reaction [1-Methyl-4-phenylpyridinium results in decreased activity of RELA protein] (PMID 25232110)
- REST protein affects the susceptibility to 1-Methyl-4-phenylpyridinium (PMID 19631241)
- RHEB protein mutant form results in decreased susceptibility to 1-Methyl-4-phenylpyridinium (PMID 25799580)
- RNF7 protein inhibits the reaction [1-Methyl-4-phenylpyridinium results in increased abundance of Reactive Oxygen Species] (PMID 17240529)
- RNF7 protein results in decreased susceptibility to 1-Methyl-4-phenylpyridinium (PMID 17240529)
- U 0126 affects the reaction [1-Methyl-4-phenylpyridinium affects the expression of RRAS2 mRNA] (PMID 12710931)
- 2-(4-morpholinyl)-8-phenyl-4H-1-benzopyran-4-one affects the reaction [1-Methyl-4-phenylpyridinium affects the expression of SCARB2 mRNA] (PMID 12710931)
- U 0126 affects the reaction [1-Methyl-4-phenylpyridinium affects the expression of SCARB2 mRNA] (PMID 12710931)
- U 0126 affects the reaction [1-Methyl-4-phenylpyridinium affects the expression of SDHA mRNA] (PMID 12710931)
- 2-(4-morpholinyl)-8-phenyl-4H-1-benzopyran-4-one affects the reaction [1-Methyl-4-phenylpyridinium affects the expression of SEC23A mRNA] (PMID 12710931)
- U 0126 affects the reaction [1-Methyl-4-phenylpyridinium affects the expression of SEPTIN2 mRNA] (PMID 12710931)
- U 0126 affects the reaction [1-Methyl-4-phenylpyridinium affects the expression of SEPTIN7 mRNA] (PMID 12710931)
- 1-Methyl-4-phenylpyridinium results in decreased expression of and results in decreased activity of SIRT1 protein (PMID 28851138)
- chikusetsusaponin V inhibits the reaction [1-Methyl-4-phenylpyridinium results in decreased expression of SIRT1 protein] (PMID 25073091)
- garcinol inhibits the reaction [1-Methyl-4-phenylpyridinium results in decreased expression of SIRT1 protein] (PMID 36629037)
- rhodioloside inhibits the reaction [1-Methyl-4-phenylpyridinium results in decreased expression of and results in decreased activity of SIRT1 protein] (PMID 28851138)
- 1-Methyl-4-phenylpyridinium inhibits the reaction [SLC18A1 protein results in increased uptake of Serotonin] (PMID 8245983)
- U 0126 affects the reaction [1-Methyl-4-phenylpyridinium affects the expression of SLC18A1 mRNA] (PMID 12710931)
- SLC19A3 protein results in increased uptake of 1-Methyl-4-phenylpyridinium (PMID 26528626)
- 1-Methyl-4-phenylpyridinium inhibits the reaction [SLC22A1 protein results in increased uptake of Ethidium] (PMID 19357179)
- Amiodarone inhibits the reaction [SLC22A1 protein results in increased uptake of 1-Methyl-4-phenylpyridinium] (PMID 21641380)
- artemisinin inhibits the reaction [SLC22A1 protein results in increased uptake of 1-Methyl-4-phenylpyridinium] (PMID 27504015)
- Atenolol inhibits the reaction [SLC22A1 protein results in increased uptake of 1-Methyl-4-phenylpyridinium] (PMID 21641380)
- Atorvastatin inhibits the reaction [SLC22A1 protein results in increased uptake of 1-Methyl-4-phenylpyridinium] (PMID 21641380)
- Atropine inhibits the reaction [SLC22A1 protein results in increased transport of 1-Methyl-4-phenylpyridinium] (PMID 16263091)
- Atropine inhibits the reaction [SLC22A1 protein results in increased uptake of 1-Methyl-4-phenylpyridinium] (PMID 21641380)
- Bisoprolol inhibits the reaction [SLC22A1 protein results in increased uptake of 1-Methyl-4-phenylpyridinium] (PMID 21641380)
- Carvedilol inhibits the reaction [SLC22A1 protein results in increased uptake of 1-Methyl-4-phenylpyridinium] (PMID 21641380)
- Chloroquine inhibits the reaction [SLC22A1 protein results in increased uptake of 1-Methyl-4-phenylpyridinium] (PMID 27504015)
- Clonidine inhibits the reaction [SLC22A1 protein results in increased transport of 1-Methyl-4-phenylpyridinium] (PMID 16263091)
- Digoxin inhibits the reaction [SLC22A1 protein results in increased uptake of 1-Methyl-4-phenylpyridinium] (PMID 21641380)
- Diltiazem inhibits the reaction [SLC22A1 protein results in increased uptake of 1-Methyl-4-phenylpyridinium] (PMID 21641380)
- diosmetin inhibits the reaction [SLC22A1 protein results in increased uptake of 1-Methyl-4-phenylpyridinium] (PMID 28867436)
- Diphenhydramine inhibits the reaction [SLC22A1 protein results in increased transport of 1-Methyl-4-phenylpyridinium] (PMID 16263091)
- Estradiol inhibits the reaction [SLC22A1 protein results in increased uptake of 1-Methyl-4-phenylpyridinium] (PMID 12110607)
- Etilefrine inhibits the reaction [SLC22A1 protein results in increased transport of 1-Methyl-4-phenylpyridinium] (PMID 16263091)
- Famotidine inhibits the reaction [SLC22A1 protein results in increased uptake of 1-Methyl-4-phenylpyridinium] (PMID 16141367)
- Flecainide inhibits the reaction [SLC22A1 protein results in increased uptake of 1-Methyl-4-phenylpyridinium] (PMID 21641380)
- Ipratropium inhibits the reaction [SLC22A1 protein results in increased uptake of 1-Methyl-4-phenylpyridinium] (PMID 21641380)
- Lidocaine inhibits the reaction [SLC22A1 protein results in increased uptake of 1-Methyl-4-phenylpyridinium] (PMID 21641380)
- Mefloquine inhibits the reaction [SLC22A1 protein results in increased uptake of 1-Methyl-4-phenylpyridinium] (PMID 27504015)
- Metformin inhibits the reaction [SLC22A1 protein results in increased uptake of 1-Methyl-4-phenylpyridinium] (PMID 16141367)
- Metoprolol inhibits the reaction [SLC22A1 protein results in increased uptake of 1-Methyl-4-phenylpyridinium] (PMID 21641380)
- Molsidomine inhibits the reaction [SLC22A1 protein results in increased uptake of 1-Methyl-4-phenylpyridinium] (PMID 21641380)
- Monocrotaline inhibits the reaction [SLC22A1 protein results in increased uptake of 1-Methyl-4-phenylpyridinium] (PMID 23831208)
- Nadolol inhibits the reaction [SLC22A1 protein results in increased uptake of 1-Methyl-4-phenylpyridinium] (PMID 21641380)
- Nifedipine inhibits the reaction [SLC22A1 protein results in increased uptake of 1-Methyl-4-phenylpyridinium] (PMID 21641380)
- Phenoxybenzamine inhibits the reaction [SLC22A1 protein results in increased uptake of 1-Methyl-4-phenylpyridinium] (PMID 12110607)
- Prazosin inhibits the reaction [SLC22A1 protein results in increased uptake of 1-Methyl-4-phenylpyridinium] (PMID 12110607)
- Progesterone inhibits the reaction [SLC22A1 protein results in increased uptake of 1-Methyl-4-phenylpyridinium] (PMID 12110607)
- Propafenone inhibits the reaction [SLC22A1 protein results in increased uptake of 1-Methyl-4-phenylpyridinium] (PMID 21641380)
- Propranolol inhibits the reaction [SLC22A1 protein results in increased uptake of 1-Methyl-4-phenylpyridinium] (PMID 21641380)
- pseudoisocyanine affects the reaction [SLC22A1 protein results in increased uptake of 1-Methyl-4-phenylpyridinium] (PMID 11388889)
- pseudoisocyanine inhibits the reaction [SLC22A1 protein results in increased uptake of 1-Methyl-4-phenylpyridinium] (PMID 12110607)
- Pyrimethamine inhibits the reaction [SLC22A1 protein results in increased uptake of 1-Methyl-4-phenylpyridinium] (PMID 27504015)
- Quinidine inhibits the reaction [SLC22A1 protein results in increased uptake of 1-Methyl-4-phenylpyridinium] (PMID 16141367)
- Quinine inhibits the reaction [SLC22A1 protein results in increased transport of 1-Methyl-4-phenylpyridinium] (PMID 16263091)
- Quinine inhibits the reaction [SLC22A1 protein results in increased uptake of 1-Methyl-4-phenylpyridinium] (PMID 27504015)
- Ranitidine inhibits the reaction [SLC22A1 protein results in increased transport of 1-Methyl-4-phenylpyridinium] (PMID 16263091)
- Ranitidine inhibits the reaction [SLC22A1 protein results in increased uptake of 1-Methyl-4-phenylpyridinium] (PMID 16141367)
- SLC22A1 protein results in increased import of 1-Methyl-4-phenylpyridinium (PMID 22394605)
- SLC22A1 protein results in increased transport of 1-Methyl-4-phenylpyridinium (PMID 16263091, 25466967)
- SLC22A1 protein results in increased uptake of 1-Methyl-4-phenylpyridinium (PMID 11388889, 12110607, 16141367)
- SLC22A1 results in increased import of 1-Methyl-4-phenylpyridinium (PMID 9260930)
- Spironolactone inhibits the reaction [SLC22A1 protein results in increased uptake of 1-Methyl-4-phenylpyridinium] (PMID 21641380)
- talinolol inhibits the reaction [SLC22A1 protein results in increased uptake of 1-Methyl-4-phenylpyridinium] (PMID 21641380)
- Tetraethylammonium inhibits the reaction [SLC22A1 protein results in increased uptake of 1-Methyl-4-phenylpyridinium] (PMID 16141367, 32003934)
- Verapamil inhibits the reaction [SLC22A1 protein results in increased transport of 1-Methyl-4-phenylpyridinium] (PMID 25466967)
- Verapamil inhibits the reaction [SLC22A1 protein results in increased uptake of 1-Methyl-4-phenylpyridinium] (PMID 21641380)
- 1-Methyl-4-phenylpyridinium inhibits the reaction [SLC22A2 protein results in increased uptake of Cimetidine] (PMID 15496291)
- 1-Methyl-4-phenylpyridinium inhibits the reaction [SLC22A2 protein results in increased uptake of Ethidium] (PMID 19357179)
- artemisinin inhibits the reaction [SLC22A2 protein results in increased uptake of 1-Methyl-4-phenylpyridinium] (PMID 27504015)
- Atropine inhibits the reaction [SLC22A2 protein results in increased transport of 1-Methyl-4-phenylpyridinium] (PMID 16263091)
- Carvedilol inhibits the reaction [SLC22A2 protein results in increased uptake of 1-Methyl-4-phenylpyridinium] (PMID 19740083)
- Chloroquine inhibits the reaction [SLC22A2 protein results in increased uptake of 1-Methyl-4-phenylpyridinium] (PMID 27504015)
- Clonidine inhibits the reaction [SLC22A2 protein results in increased transport of 1-Methyl-4-phenylpyridinium] (PMID 16263091)
- Diphenhydramine inhibits the reaction [SLC22A2 protein results in increased transport of 1-Methyl-4-phenylpyridinium] (PMID 16263091)
- Ethidium inhibits the reaction [SLC22A2 protein results in increased uptake of 1-Methyl-4-phenylpyridinium] (PMID 19357179)
- Etilefrine inhibits the reaction [SLC22A2 protein results in increased transport of 1-Methyl-4-phenylpyridinium] (PMID 16263091)
- Famotidine inhibits the reaction [SLC22A2 protein results in increased uptake of 1-Methyl-4-phenylpyridinium] (PMID 16141367)
- Mefloquine inhibits the reaction [SLC22A2 protein results in increased uptake of 1-Methyl-4-phenylpyridinium] (PMID 27504015)
